Text mining of the figure suggests these Homo sapiens genes: RASA1, RGS6, ERVW-4, FUS, PDZK1, SPEF1, RAD51, XYLT2, SOS1, SOS2

Caption: Post-replication repair pathways that operate in gap-filling. A. Homologous recombination is initiated by RecFOR promoted RecA binding to ssDNA gaps. The RecA filament on ssDNA signals induction of the SOS DNA damage response and initiates strand invasion of the gap with the duplex DNA of the sister chromosome. Resolution of a double Holliday junction by RuvABC restores an intact chromosome. B. Translesion synthesis involving the exchange of Pol II, IV or V for the replicative Pol III polymerase can fill gaps, especially those caused by template lesions. C. A cross-fork template switch pathway can provide an alternative template for nascent strands. Due to mispairing of nascent strands in the annealing step, this pathway can lead to RecA-independent rearrangements between tandem direct repeats. This mechanism can also lead to crossovers between sister chromosome (see ).
Paper: Template-switching during replication fork repair in bacteria. Susan T. Lovett. DNA Repair (Amst). ;56:118-128. PMC5538584, F1
Pathway figure: Post-replication repair pathways that operate in gap-filling
